pelargonidin-3-glucoside
Homo sapiens, Comparative Toxicogenomics Database, MeSH C078485

Pelargonidin-3-glucoside results in decreased activity of protein:
- CA1, CA2 (PMID 28445001)
